MNXR157781: Glutamine Transport by B0At3

Reaction: Na(+) [side 1] + L-glutamine [side 1] + chloride [side 1] = Na(+) [side 2] + L-glutamine [side 2] + chloride [side 2]
Mass and charge balanced. Transport between compartments.
Compounds:
- Na(+) (MNXM27; chebi:29101), Na, charge 1, SMILES [Na+]
- L-glutamine (MNXM37; chebi:58359), C5H10N2O3, charge 0, SMILES NC(=O)CC[C@H]([NH3+])C(=O)[O-]
- chloride (MNXM735978; chebi:17996), Cl, charge -1, SMILES [Cl-]

The same reaction in each source database:
- BiGG GLNB0AT3tc (Glutamine Transport by B0At3): Chloride [cytosol] + L-Glutamine [cytosol] + Sodium [cytosol] = Chloride [extracellular] + L-Glutamine [extracellular] + Sodium [extracellular]
- VMH GLNB0AT3tc: Sodium [extracellular] + L-glutamine [extracellular] + Chloride [extracellular] => Sodium [cytosol] + L-glutamine [cytosol] + Chloride [cytosol]
